MNXR206996: reaction in the MetaNetX namespace

Reaction: Torasemide-M1 + NADP(+) + H2O = O2 + NADPH + torasemide
Mass and charge balanced.

The same reaction in each source database:
- VMH TMDM1hr: O2 + h + Nicotinamide adenine dinucleotide phosphate - reduced + Torasemide => Water + Nicotinamide adenine dinucleotide phosphate + Torasemide-M1
